Class A Orphans
Organism: Homo sapiens
Source: scConnect, family

Members (85):
1. BRS3, GPR101, GPR119, GPR12, GPR132, GPR135, GPR139, GPR141, GPR142, GPR146, GPR148, GPR149, GPR15, GPR150, GPR151, GPR152, GPR153, GPR160, GPR161, GPR162, GPR17, GPR171, GPR173, GPR174, GPR176, GPR18, GPR182, GPR183, GPR19, GPR20, GPR21, GPR22, GPR25, GPR26, GPR27, GPR3, GPR31, GPR32, GPR33, GPR34, GPR35, GPR37, GPR37L1, GPR39, GPR4, GPR42, GPR45, GPR50, GPR52, GPR55
2. GPR6, GPR61, GPR62, GPR63, GPR65, GPR68, GPR75, GPR78, GPR82, GPR83, GPR84, GPR85, GPR87, GPR88, LGR4, LGR5, LGR6, MAS1, MAS1L, MRGPRD, MRGPRE, MRGPRF, MRGPRG, MRGPRX1, MRGPRX2, MRGPRX3, MRGPRX4, P2RY10, P2RY8, TAAR2, TAAR3P, TAAR5, TAAR6, TAAR8, TAAR9